Organism: Arabidopsis thaliana
Source: AraCyc 15.0

Reactions in order:
1. 3-methyl-2-oxobutanoate + an [apo BCAA dehydrogenase E2 protein] N6-lipoyl-L-lysine + H+ => an [apo BCAA dehydrogenase E2 protein] N6-S-[2-methylpropanoyl]dihydrolipoyl-L-lysine + CO2 (EC 1.2.4.4)
   enzyme: 3-methyl-2-oxobutanoate dehydrogenase (2-methylpropanoyl-transferring)<p, encoded by AT1G48030.1; evidence: computational, experimental, PMID 18036198
   enzyme: oxidoreductase, acting on the aldehyde or oxo group of donors, disulfide as acceptor, encoded by AT5G34780.1
   enzyme: 3-methyl-2-oxobutanoate dehydrogenase (2-methylpropanoyl-transferring)<p, encoded by AT1G55510.1, AT5G09300.1; evidence: computational
   enzyme: 3-methyl-2-oxobutanoate dehydrogenase, encoded by AT1G21400.5; evidence: computational
   follows step 3
2. an [apo BCAA dehydrogenase E2 protein] N6-S-[2-methylpropanoyl]dihydrolipoyl-L-lysine + coenzyme A <=> isobutanoyl-CoA + an [apo BCAA dehydrogenase E2 protein] N6-dihydrolipoyl-L-lysine (EC 2.3.1.168)
   enzyme: dihydrolipoyllysine-residue (2-methylpropanoyl)transferase, encoded by AT1G48030.1; evidence: computational
   enzyme: dihydrolipoamide branched chain acyltransferase, encoded by BCE2 (AT3G06850.1); evidence: author statement, experimental, PMID 2188967, 10933498
3. an [apo BCAA dehydrogenase E2 protein] N6-dihydrolipoyl-L-lysine + NAD+ <=> an [apo BCAA dehydrogenase E2 protein] N6-lipoyl-L-lysine + NADH + H+ (EC 1.8.1.4)
   part of the overall reaction (S)-3-methyl-2-oxopentanoate + NAD+ + coenzyme A <=> 2-methylbutanoyl-CoA + NADH + CO2
   enzyme: (S)-3-methyl-2-oxopentanoate dehydrogenase (acylating), encoded by AT1G48030.1; evidence: computational
   enzyme: branched-chain keto-acid dehydrogenase complex, encoded by AT5G09300.1 + AT3G13450.1 + BCE2 (AT3G06850.1) + LPD2 (AT3G17240.1); located in mitochondrion; evidence: experimental, PMID 14764908, 10681595
   enzyme: AT5G09300.1, encoded by AT5G09300.1; evidence: computational

Genes (10): mtLPD1, AT5G34780, BCDH BETA1, AT5G09300, AT1G21400, BCE2, DIN4, mtLPD2, AT4G16155, LPD1

This is the pathway 2-oxoisovalerate decarboxylation to isobutanoyl-CoA

Identifier: PWY-5046
Synonyms: 2-oxo acid dehydrogenase complex; branched-chain α-keto acid dehydrogenase complex
Pathway class: Respiration
Evidence: experimental
References: PMID 10933498, 11917081, 14764908

Summary:
General information:

Branched-chain α-keto acid dehydrogenase, also known as BCKDH, is a mitochondrial multienzyme complex that catalyzes the oxidative decarboxylation of branched-chain α-keto acids, which are the result of the deamination of branched-chain amino acids, such as L-leucine, L-isoleucine and L-valine (see superpathway of branched chain amino acid biosynthesis).

BCKDH is composed of three catalytic units: (i) a branched-chain α-keto acid decarboxylase, also refered to as E1 subunit (EC 1.2.4.4). This subunit is itself composed of two types of subunits: E1α and E1β; (ii) a dihydrolipoyl transacylase, E2 (EC 2.3.1.168), which was shown to form a 24-mer core with octagonal symmetry [PMID 10933498]; and (iii) a dihydrolipoyl dehydrogenase E3 (EC 1.8.1.4).
